Curated chemical-gene interactions, Comparative Toxicogenomics Database
Organism: Homo sapiens

The compound results in increased expression of mRNA:
- CPEB4, DMXL1, DYRK3, EAF2, GLDC, GNAZ, HIP1, MXI1, MYBL1, NEDD9, PSD3, RNF24, SLC12A6, SMIM14, TBC1D16, TMCC2, TMOD2, UGCG (PMID 33770205)
- FOLR1, SLC46A1 (PMID 39237058)
- CDKN1A (PMID 19070610)
- SLC39A6 (PMID 19887557)

The compound results in decreased expression of mRNA:
- AKAP8, CDK5R1, E2F8, FAS, MEPCE, MSL1, PPIL1, RIPK1, SRGAP3, SRSF4, TPCN1, ZNF282 (PMID 33770205)
- CCNA2, CCNB1, CCND1, CDK2, CDK4, TP53 (PMID 19070610)
- NFE2L1 (PMID 39237058)

The compound results in decreased expression of protein:
- BCL2, CCND1, CCNE1, CDK2, CDK4, ESR1, ESR2 (PMID 18313654)
- TP53 (PMID 19070610)

The compound results in increased activity of protein:
- CASP3, CASP6, CASP9 (PMID 18313654)
- CASP8 (PMID 19070610)

The compound results in increased expression of protein:
- BAX, CDKN1A, CDKN1B (PMID 18313654)

The compound affects the localization of protein:
- CYCS (PMID 19070610)

Interactions in context:
- ABCB1 protein results in decreased susceptibility to the compound (PMID 16049968)
- ABCC1 protein results in decreased susceptibility to the compound (PMID 16049968)
- the compound affects the reaction [Decitabine affects the expression of MAGEA9 mRNA] (PMID 17290406)
- the compound affects the reaction [Decitabine affects the expression of MAGEA9 protein] (PMID 17290406)

Effects on cell and tissue processes:
- the compound results in decreased histone deacetylase activity, in Spleen, Cell Line (PMID 33770205)
- the compound results in decreased histone H3-K9 acetylation, in Bone and Bones, Cell Line, Tumor (PMID 21972037)
- [the compound results in decreased response to xenobiotic stimulus] inhibits the reaction [the compound results in increased positive regulation of cell death], in Hepatocytes, Cell Line, Tumor (PMID 30208247)
- the compound results in increased positive regulation of cell death, in Pancreas, Cell Line, Tumor (PMID 25917448)
- the compound results in increased positive regulation of cell death, in Hepatocytes, Cell Line, Tumor (PMID 30208247)
- the compound results in decreased response to xenobiotic stimulus, in Hepatocytes, Cell Line, Tumor (PMID 30208247)

Compound: apicidin (MeSH C102351)
